Methylglyoxal Metabolism in Shigella flexneri 2a str. 2457T
Subsystem of iS_1188, a genome-scale metabolic model of Shigella flexneri 2a str. 2457T. It holds 8 reactions and 7 genes.

1. Aminoacetone:oxygen oxidoreductase(deaminating)(flavin-containing) (AACTOOR), EC 1.4.3.4, 1.4.3.21, 1.4.3.6
   Aminoacetone + H2O + O2 → Hydrogen peroxide + Methylglyoxal + Ammonium  (cytosol)

2. Aldose reductase (methylglyoxal) (ALR2), EC 1.1.1.-
   H+ + Methylglyoxal + Nicotinamide adenine dinucleotide phosphate - reduced → Acetol cytosol + Nicotinamide adenine dinucleotide phosphate  (cytosol)
   Genes: yqhE [S3260] or yafB [S0200] or S1557 or S3249

3. Glyoxalase III (GLYOX3), EC 4.2.1.130
   H2O + Methylglyoxal → H+ + D-Lactate  (cytosol)

4. L-Lactaldehyde:NADP+ 1-oxidoreductase (LALDO3), EC 1.1.1.283, 1.2.1.49
   H+ + Methylglyoxal + Nicotinamide adenine dinucleotide phosphate - reduced → L-Lactaldehyde + Nicotinamide adenine dinucleotide phosphate  (cytosol)

5. Lactoylglutathione lyase (LGTHL), EC 4.4.1.5
   Reduced glutathione + Methylglyoxal → (R)-S-Lactoylglutathione  (cytosol)
   Genes: gloA [S1810]

6. Hydroxyacylglutathione hydrolase (GLYOX), EC 3.1.2.6
   H2O + (R)-S-Lactoylglutathione → Reduced glutathione + H+ + D-Lactate  (cytosol)
   Genes: gloB [S0206]

7. Lacaldehyde reductase (R-propane-1,2-diol forming) (LCARR), EC 1.1.1.77
   H+ + D-Lactaldehyde + Nicotinamide adenine dinucleotide - reduced ⇌ (R)-Propane-1,2-diol + Nicotinamide adenine dinucleotide  (cytosol)

8. Methylglyoxal synthase (MGSA), EC 4.2.3.3
   Dihydroxyacetone phosphate → Methylglyoxal + Phosphate  (cytosol)
   Genes: mgsA [S1031]